myxothiazol
Oncorhynchus mykiss, Comparative Toxicogenomics Database, MeSH C030517

Myxothiazol results in decreased phosphorylation of protein:
- MAPK1, MAPK3 (PMID 16672322)

Interactions in context:
- myxothiazol inhibits the reaction [Copper results in increased phosphorylation of MAPK1 protein] (PMID 16672322)
- myxothiazol inhibits the reaction [Copper results in increased phosphorylation of MAPK3 protein] (PMID 16672322)
